Serpina3n (MGI:MGI:105045)
GO-CAM causal activity model. Organism: Mus musculus.

Annotated activities:
- Serpina3n acts causally upstream of or within response to cytokine (occurs in bone marrow) [direct assay: PMID 15795238]
- Serpina3n acts causally upstream of or within response to bacterium [expression pattern: PMID 23012479]
- Serpina3n acts causally upstream of or within response to peptide hormone [direct assay: PMID 15795238]
Other statements:
- Serpina3n (located in extracellular region (part of bone marrow)) [direct assay: PMID 15795238]